Organism: Homo sapiens

Regulation collected from pathway and interaction resources:
1. Small molecules without a cited paper, each acts on [this gene product]: 5978 [CancerDrugsDB]
2. Binding partners, no direction known: BEGAIN [HPRD, SPIKE; PMID 16189514]; DVL2 [HPRD, SPIKE; PMID 16189514, 16713569]; DVL3 [HPRD, HuRI, IntAct, SPIKE; PMID 16189514, 32296183]; KHDRBS3 [HPRD, IntAct, SPIKE; PMID 16189514, 25416956]; KRTAP4-12 [HPRD, SPIKE; PMID 16189514, 16713569]; LZTS2 [HuRI, IntAct; PMID 21516116, 25416956, 32296183]; MDFI [HPRD, HuRI, IntAct, SPIKE; PMID 16189514, 25416956, 32296183, 16713569]; MEGF10 [HPRD, SPIKE; PMID 12421765, 17145710]; TLE5 [HuRI, InnateDB; PMID 25416956]; TRAF2 [HPRD, HuRI, IntAct, SPIKE; PMID 16189514, 32296183, 16713569]; TRAF4 [HuRI, IntAct; PMID 25416956, 32296183]

Intercellular roles and location: intracellular

Target: BAHD1
Identifier: Q8TBE0
Protein name: Bromo adjacent homology domain-containing 1 protein